Timm10 (MGI:MGI:1353429)
GO-CAM causal activity model. Organism: Mus musculus.

Other statements:
- Timm10 (located in mitochondrion (part of brain)) [high throughput direct assay: PMID 14651853]
- Timm10 (located in mitochondrion (part of heart)) [high throughput direct assay: PMID 14651853]
- Timm10 (located in mitochondrion (part of liver)) [high throughput direct assay: PMID 14651853]
- Timm10 (located in mitochondrion (part of metanephros)) [high throughput direct assay: PMID 14651853]
- Timm10 (located in mitochondrion) [high throughput direct assay: PMID 18614015]